Potential regulatory mechanism of inhibiting autophagy to enhance the cytotoxicity of FIIN-2 on A549 and A549/DDP cells
Inhibition of autophagy potentiates the cytotoxicity of the irreversible FGFR1-4 inhibitor FIIN-2 on lung adenocarcinoma. Xiuqin Jia, et al. Cell Death Dis. 2022 Aug;13(8):750. PMC9428205, F7

FIIN-2 can inhibit proliferation and induce mitochondria-mediated apoptosis in A549 and A549/DDP cells by inhibiting FRS2 and its downstream AKT and ERK pathways. FIIN-2 can also induce protective autophagy by mTOR inhibition and further activation of the class III PI3K pathway (Vps34-Beclin-1 complex). Moreover, cotreatment of FIIN-2 with the early stage or late-stage autophagy inhibitors 3-MA or CQ enhanced the cytotoxicity of FIIN-2 by inhibiting proliferation and inducing apoptosis in A549 and A549/DDP cells.

Text mining of the figure suggests these Homo sapiens genes: BAX, FRS2, MTOR
